Organism: Homo sapiens

Regulation collected from pathway and interaction resources:
1. AURKA (Aurora kinase A) activates [this gene product] [PhosphoSite, RLIMS-P, SIGNOR, SPIKE, Sparser, iPTMnet; PMID 17925329, 20615875, 28980356]
2. PLK1 (Serine/threonine-protein kinase PLK1) activates [this gene product] [PhosphoSite, SIGNOR, Sparser, iPTMnet; PMID 20615875, 28980356]
3. ATM (Serine-protein kinase ATM) acts on [this gene product] [SPIKE; PMID 17525332]
4. Phosphorylation at Ser289 by PLK1 [PhosphoSite, SIGNOR, Sparser; PMID 20615875, 28980356]
5. Phosphorylation at Ser305 by AURKA [PhosphoSite]
6. Phosphorylation at Ser625 by AURKA [PhosphoSite, RLIMS-P, SIGNOR, Sparser; PMID 17925329, 28980356]

Intercellular roles and location: intracellular

Target: MAP9
Identifier: Q49MG5
Protein name: Microtubule-associated protein 9